A glycan

Properties:
Mass: 1151
Composition: (Gal)3 (GlcNAc)2 (S)3

The glycan described above: (Gal)3 (GlcNAc)2 (S)3
KEGG glycan G13031

Cross-references:
GlyTouCan: G85384LV
JCGGDB: JCGG-STR016149
